Reaction: acetyl-CoA (MNXM1104266) + D-glutamate (MNXM331) = N-acetyl-D-glutamate (MNXM1379448) + H(+) (MNXM1) + CoA (MNXM727276)
Mass and charge balanced.
Compounds:
- acetyl-CoA (MNXM1104266; chebi:57288), C23H34N7O17P3S, charge -4, SMILES CC(=O)SCCNC(=O)CCNC(=O)[C@H](O)C(C)(C)COP(=O)([O-])OP(=O)([O-])OC[C@H]1O[C@@H](N2C=NC3=C2N=CN=C3N)[C@H](O)[C@@H]1OP(=O)([O-])[O-]
- D-glutamate (MNXM331; chebi:29986), C5H8NO4, charge -1, SMILES [NH3+][C@H](CCC(=O)[O-])C(=O)[O-]
- N-acetyl-D-glutamate (MNXM1379448; chebi:195260), C7H9NO5, charge -2, SMILES CC(=O)N[C@H](CCC(=O)[O-])C(=O)[O-]
- H(+) (MNXM1; mnx:PROTON), H, charge 1, SMILES [H+]
- CoA (MNXM727276; chebi:57287), C21H32N7O16P3S, charge -4, SMILES CC(C)(COP(=O)([O-])OP(=O)([O-])OC[C@H]1O[C@@H](N2C=NC3=C2N=CN=C3N)[C@H](O)[C@@H]1OP(=O)([O-])[O-])[C@@H](O)C(=O)NCCC(=O)NCCS

The same reaction in each source database:
- KEGG: D-Glutamate + Acetyl-CoA <=> N-Acetyl-D-glutamate + CoA
- MetaCyc: acetyl-CoA + D-glutamate => N-acetyl-D-glutamate + coenzyme A + H+
- Rhea: D-glutamate + acetyl-CoA = N-acetyl-D-glutamate + CoA + H(+)

Names: D-glutamate N-acetyltransferase
EC numbers: 2.3.1.-; 2.3.1.312 (D-glutamate N-acetyltransferase)
Source identifiers: KEGG R13096, MetaCyc RXN-23863, Rhea 76495
MetaNetX MNXR202465
